Caption: Using PainNetworks to reproduce the NRG1-ErbB signalling pathway. (A) The pathway as reproduced by PainNetworks, showing the interactions involving NRG1/ErbB2/ErbB3. The genes from the original pathway are shown in red. In order to create this network, PainNetworks was queried using NRG1, ErbB2, and ErbB3; results were filtered so that only interactions that include these genes were shown; interactions between the nonquery genes were removed to prevent the number of edges in the network from obscuring the image. (B) The original pathway, taken from . Note that only a part of the pathway is reproduced, in order to stop the network becoming too large and difficult to interpret. (C) A second reproduction of the pathway. In this network, only direct interactions between the query genes are shown, and results have been limited to include only direct physical interactions.
Paper: PainNetworks: A web-based resource for the visualisation of pain-related genes in the context of their network associations. James R. Perkins, et al. Pain. 2013 Dec;154(12):2586.e1-2586.e12. PMC3863956, Fig. 2
Pathway figure: Using PainNetworks to reproduce the NRG1-ErbB signalling pathway
